SynGO synapse annotation of Lrrk2
GO-CAM causal activity model. Organism: Mus musculus.
Rationale: Fig.6: "LRRK2 associates with lipid rafts at synaptic membranes in mouse brain." - "LRRK2 is considerably present in the synaptosomal fraction (P2') and cofractionated with NR1A and synaptophysin, indicating its localization in synaptic terminals, including synaptic plasma membranes (LP1) and synaptic vesicles (LP2). Intriguingly, we also identify LRRK2 signal in the soluble fraction of synaptic terminal (LS2) (Fig. 6A), again suggesting its weak association with the synaptic membranes." Fig. 7. LRRK2 colocalize with synaptotagmin I in mouse striatal neurons. Literal: "We also analyzed subcellular localization of LRRK2 in mouse primary cultured neurons. In consistent with the data in Fig. 3D, LRRK2 colocalizes with synaptotagmin I in the processes of mouse striatal neurons, indicating its association with synaptic vesicles. In addition, we found perinuclear localization of LRRK2 costained with g-adaptin in mouse cortical neurons (Fig. 7)." Fig. 8C. Transfected human LRRK2 colocalize with synaptotagmin I in mouse cortical neurons. Literal: "Furthermore, we examined the effect of mutant using mouse primary cortical neurons transfected with FLAG-tagged WT and I2020T LRRK2. Confocal microscopic analyses reveal that both the WT and I2020T mutant LRRK2 colocalize with synaptotagmin I and PIP2 (Fig. 8C). These results indicate that mutations in LRRK2 alter neither its subcellular localization nor its association with lipid rafts.". Experimental description: for immunostaining primary cortical and striatum neuronal cells from mice were used. Human LRRK2 cDNA for transfection was used. Literal from M&M: "Primary cortical and striatum neuronal cells containing glia cells were prepared from E15.5 C57B6J mice" "To generate LRRK2 mutant vectors, the QuikChange site-directed mutagenesis kit (Stratagene; La Jolla, CA) was used at provided condition. The amino acid sequence of each vector was compared with the current Entrez database entry for LRRK2 (accession No. AY792511)."

Annotated activities:
1. activity of Lrrk2 [cell-based assay, confocal microscopy, immunodetection assay: PMID 17341485]
   occurs in: presynaptic cytosol (part of striatum) [PMID 17341485]
2. activity of Lrrk2 [cell-based assay, confocal microscopy, immunodetection assay: PMID 17341485]
   occurs in: presynaptic cytosol (part of cerebral cortex) [PMID 17341485]

Gene products: Lrrk2